MNXR172663: 14850

Reaction: Proline betaine [side 1] + Na(+) [side 1] = Proline betaine [side 2] + Na(+) [side 2]
Mass and charge balanced. Transport between compartments.
Compounds:
- Proline betaine (MNXM1100081; sabiorkM:30768)
- Na(+) (MNXM27; chebi:29101), Na, charge 1, SMILES [Na+]

The same reaction in each source database:
- SABIO-RK 14850#1 (14850): Na+ [inside] + Proline betaine [inside] <=> Na+ [outside] + Proline betaine [outside]
